Human-GEM: Heparan sulfate degradation
Organism: Homo sapiens
30 reactions and 13 genes.

1. heparanase (heparan sulfate proteoglycan), EC 3.2.1.166
   H2O + heparan sulfate proteoglycan -> [protein]-L-serine + heparan sulfate, free chain  (lysosome)
   Genes: HPSE2 or HPSE

2. glucosamine (N-acetyl)-6-sulfatase (heparan sulfate, free chain), EC 3.1.6.14
   H2O + heparan sulfate, free chain -> H+ + heparan sulfate, degradation product 1 + sulfate  (lysosome)
   Genes: GNS

3. N-sulfoglucosamine sulfohydrolase (heparan sulfate, degradation product 1), EC 3.10.1.1
   H2O + heparan sulfate, degradation product 1 -> H+ + heparan sulfate, degradation product 2 + sulfate  (lysosome)
   Genes: SGSH

4. heparan-alpha-glucosaminide N-acetyltransferase (heparan sulfate, degradation product 2), EC 2.3.1.78
   acetyl-CoA [cytosol] + heparan sulfate, degradation product 2 [lysosome] -> CoA [cytosol] + H+ [lysosome] + heparan sulfate, degradation product 3 [lysosome]
   Genes: HGSNAT

5. N-acetyl-alpha-glucosaminidase (heparan sulfate, degradation product 3), EC 3.2.1.50
   H2O + heparan sulfate, degradation product 3 -> heparan sulfate, degradation product 4 + N-acetylglucosamine  (lysosome)
   Genes: NAGLU

6. alpha-L-iduronidase (heparan sulfate, degradation product 4), EC 3.2.1.76
   H2O + heparan sulfate, degradation product 4 -> heparan sulfate, degradation product 5 + L-iduronic acid  (lysosome)
   Genes: IDUA

7. glucosamine (N-acetyl)-6-sulfatase (heparan sulfate, degradation product 5), EC 3.1.6.14
   H2O + heparan sulfate, degradation product 5 -> H+ + heparan sulfate, degradation product 6 + sulfate  (lysosome)
   Genes: GNS

8. N-sulfoglucosamine sulfohydrolase (heparan sulfate, degradation product 6), EC 3.10.1.1
   H2O + heparan sulfate, degradation product 6 -> H+ + heparan sulfate, degradation product 7 + sulfate  (lysosome)
   Genes: SGSH

9. heparan-alpha-glucosaminide N-acetyltransferase (heparan sulfate, degradation product 7), EC 2.3.1.78
   acetyl-CoA [cytosol] + heparan sulfate, degradation product 7 [lysosome] -> CoA [cytosol] + H+ [lysosome] + heparan sulfate, degradation product 8 [lysosome]
   Genes: HGSNAT

10. N-acetyl-alpha-glucosaminidase (heparan sulfate, degradation product 8), EC 3.2.1.50
   H2O + heparan sulfate, degradation product 8 -> heparan sulfate, degradation product 9 + N-acetylglucosamine  (lysosome)
   Genes: NAGLU

11. beta-glucuronidase (heparan sulfate, degradation product 9), EC 3.2.1.31
   H2O + heparan sulfate, degradation product 9 -> glucuronate + heparan sulfate, degradation product 10  (lysosome)
   Genes: KL or GUSB

12. heparan sulfate, degradation product 10 hydrolysis
   H2O + heparan sulfate, degradation product 10 -> H+ + heparan sulfate, degradation product 11 + sulfate  (lysosome)

13. glucosamine (N-acetyl)-6-sulfatase (heparan sulfate, degradation product 11), EC 3.1.6.14
   H2O + heparan sulfate, degradation product 11 -> H+ + heparan sulfate, degradation product 12 + sulfate  (lysosome)
   Genes: GNS

14. N-sulfoglucosamine sulfohydrolase (heparan sulfate, degradation product 12), EC 3.10.1.1
   H2O + heparan sulfate, degradation product 12 -> H+ + heparan sulfate, degradation product 13 + sulfate  (lysosome)
   Genes: SGSH

15. heparan-alpha-glucosaminide N-acetyltransferase (heparan sulfate, degradation product 13), EC 2.3.1.78
   acetyl-CoA [cytosol] + heparan sulfate, degradation product 13 [lysosome] -> CoA [cytosol] + H+ [lysosome] + heparan sulfate, degradation product 14 [lysosome]
   Genes: HGSNAT

16. N-acetyl-alpha-glucosaminidase (heparan sulfate, degradation product 14), EC 3.2.1.50
   H2O + heparan sulfate, degradation product 14 -> heparan sulfate, degradation product 15 + N-acetylglucosamine  (lysosome)
   Genes: NAGLU

17. iduronate 2-sulfatase (heparan sulfate, degradation product 15), EC 3.1.6.13
   H2O + heparan sulfate, degradation product 15 -> H+ + heparan sulfate, degradation product 16 + sulfate  (lysosome)
   Genes: IDS

18. alpha-L-iduronidase (heparan sulfate, degradation product 16), EC 3.2.1.76
   H2O + heparan sulfate, degradation product 16 -> heparan sulfate, degradation product 17 + L-iduronic acid  (lysosome)
   Genes: IDUA

19. heparan sulfate, degradation product 17 hydrolysis
   H2O + heparan sulfate, degradation product 17 -> H+ + heparan sulfate, degradation product 18 + sulfate  (lysosome)

20. N-sulfoglucosamine sulfohydrolase (heparan sulfate, degradation product 18), EC 3.10.1.1
   H2O + heparan sulfate, degradation product 18 -> H+ + heparan sulfate, degradation product 19 + sulfate  (lysosome)
   Genes: SGSH

21. heparan-alpha-glucosaminide N-acetyltransferase (heparan sulfate, degradation product 19), EC 2.3.1.78
   acetyl-CoA [cytosol] + heparan sulfate, degradation product 19 [lysosome] -> CoA [cytosol] + H+ [lysosome] + heparan sulfate, degradation product 20 [lysosome]
   Genes: HGSNAT

22. N-acetyl-alpha-glucosaminidase (heparan sulfate, degradation product 20), EC 3.2.1.50
   H2O + heparan sulfate, degradation product 20 -> heparan sulfate, degradation product 21 + N-acetylglucosamine  (lysosome)
   Genes: NAGLU

23. iduronate 2-sulfatase (heparan sulfate, degradation product 21), EC 3.1.6.13
   H2O + heparan sulfate, degradation product 21 -> H+ + heparan sulfate, degradation product 22 + sulfate  (lysosome)
   Genes: IDS

24. alpha-L-iduronidase (heparan sulfate, degradation product 22), EC 3.2.1.76
   H2O + heparan sulfate, degradation product 22 -> heparan sulfate, degradation product 23 + L-iduronic acid  (lysosome)
   Genes: IDUA

25. heparan sulfate, degradation product 23 hydrolysis
   H2O + heparan sulfate, degradation product 23 -> H+ + heparan sulfate, degradation product 24 + sulfate  (lysosome)

26. N-acetyl-alpha-glucosaminidase (heparan sulfate, degradation product 24), EC 3.2.1.50
   H2O + heparan sulfate, degradation product 24 -> heparan sulfate, degradation product 25 + N-acetylglucosamine  (lysosome)
   Genes: NAGLU

27. heparan sulfate, degradation product 25 hydrolysis
   3 H2O + heparan sulfate, degradation product 25 -> D-xylose + 2 galactose + glucuronate  (lysosome)

28. beta-glucuronidase (hyaluronate), EC 3.2.1.31
   H2O + hyaluronate -> glucuronate + hyaluronan degradation product 1  (lysosome)
   Genes: KL or GUSB

29. beta-N-acetylhexosaminidase (hyaluronan degradation product 1), EC 3.2.1.52
   H2O + hyaluronan degradation product 1 -> hyaluronan biosynthesis, precursor 1 + N-acetylglucosamine  (lysosome)
   Genes: HEXB or HEXD or HEXA

30. glucuronidase beta (hyaluronan biosynthesis, precursor 1), EC 3.2.1.31
   2 H2O + hyaluronan biosynthesis, precursor 1 -> glucuronate + N-acetylglucosamine  (lysosome)
   Genes: GUSB